S-(1,1,2,2-tetrafluoroethyl)cysteine
Rattus norvegicus, Comparative Toxicogenomics Database, MeSH C064116

S-(1,1,2,2-tetrafluoroethyl)cysteine results in decreased activity of protein:
- Dld, Gsr (PMID 2360207)

Interactions in context:
- Aminooxyacetic Acid inhibits the reaction [S-(1,1,2,2-tetrafluoroethyl)cysteine results in decreased activity of DLD protein] (PMID 2360207)
